Physiological mechanisms and therapeutic potential of bone mechanosensing
Physiological mechanisms and therapeutic potential of bone mechanosensing. Zhousheng Xiao, et al. Rev Endocr Metab Disord. ;16(2):115-129. PMC5079521, F1

Integration of a the polycystin–1 (PC1; Pkd1) and polycystin–2 (PC2; Pkd2) flow sensing complex, and b the TAZ, extracellular matrix, and cytoskeletal dynamics mechanosensing pathway in the regulation of osteoblastogenesis and adipogenesis in response to mechanical cues in the bone microenvironment

Text mining of the figure suggests these Homo sapiens genes: PKD2, PKD1, RUNX2
